Pathway figure: SX Components-top 8 Targets-Pathways Network (Green hexagon node shows SX, pink circle nodes show the components, purple rectangle nodes show target genes, orange V-shape nodes show pathways and edges show the interaction between two nodes)
Paper: Multi-target mechanism of Solanum xanthocarpum for treatment of psoriasis based on network pharmacology and molecular docking. Nilanchala Sahu, et al. Saudi Pharm J. 2023 Sep 16;31(11):101788. PMC10551897, F9
Automatic matches of the figure's words to Homo sapiens gene names (unchecked): PTK2, AR, STAT3, TP53, ERBB2, EP300, EGFR, SRC
